Chorismate biosynthesis in Bordetella bronchiseptica (strain ATCC BAA-588 / NCTC 13252 / RB50) (Alcaligenes bronchisepticus)

Class: Metabolic intermediate biosynthesis

Sub-pathway: chorismate from D-erythrose 4-phosphate and phosphoenolpyruvate
Step 2 of 7: 3-dehydroquinate synthase, gene aroB (BB0072), UniProt Q7WR84, EC 4.2.3.4
  7-phospho-2-dehydro-3-deoxy-D-arabino-heptonate = 3-dehydroquinate + phosphate [RHEA:21968]
  Cofactors: NAD(+), Co(2+), Zn(2+)
  Location: Cytoplasm
  Evidence for the pathway: by sequence model
Step 3 of 7: 3-dehydroquinate dehydratase, gene aroQ (BB4391), UniProt Q7WF89, EC 4.2.1.10
  3-dehydroquinate = 3-dehydroshikimate + H2O [RHEA:21096]
  Evidence for the pathway: by sequence model
Step 4 of 7: Shikimate dehydrogenase (NADP(+)), gene aroE (BB4397), UniProt Q7WF83, EC 1.1.1.25
  shikimate + NADP(+) = 3-dehydroshikimate + NADPH + H(+) [RHEA:17737]
  Evidence for the pathway: by sequence model
Step 5 of 7: Shikimate kinase, gene aroK (BB0071), UniProt Q7WR85, EC 2.7.1.71
  shikimate + ATP = 3-phosphoshikimate + ADP + H(+) [RHEA:13121]
  Cofactors: Mg(2+)
  Location: Cytoplasm
  Evidence for the pathway: by sequence model
Step 6 of 7: 3-phosphoshikimate 1-carboxyvinyltransferase, gene aroA (BB3469), UniProt Q9RND7, EC 2.5.1.19
  3-phosphoshikimate + phosphoenolpyruvate => 5-O-(1-carboxyvinyl)-3-phosphoshikimate + phosphate [RHEA:21256]
  Location: Cytoplasm
  Function: Catalyzes the transfer of the enolpyruvyl moiety of phosphoenolpyruvate (PEP) to the 5-hydroxyl of shikimate-3-phosphate (S3P) to produce enolpyruvyl shikimate-3-phosphate and inorganic phosphate.
  Evidence for the pathway: by sequence model
Step 7 of 7: Chorismate synthase, gene aroC (BB2111), UniProt Q7WKJ5, EC 4.2.3.5
  5-O-(1-carboxyvinyl)-3-phosphoshikimate = chorismate + phosphate [RHEA:21020]
  Cofactors: FMNH2
  Evidence for the pathway: by sequence model
